Possible Homo sapiens genes, matched automatically to the figure's text: IFNG, JAK1, JAK2, TYK2, JAK3

Caption: Schematic overview of the JAK-STAT signalling pathway and the site of action of JAK inhibitors. When cytokines bind to their receptors, they activate JAK kinases, usually in pairs. This leads to the activation of STAT proteins, which then move to the nucleus and regulate inflammatory genes. JAK inhibitors block this pathway, but they differ in their selectivity. Tofacitinib does not act equally on JAK1, JAK2, and JAK3. It mainly inhibits JAK1 and JAK3, while its effect on JAK2 may depend on the dose and cellular context. Abbreviations: JAK, Janus kinase; STAT, signal transducer and activator of transcription [101]. Picture is licensed under [CC BY 4.0]
Paper: A Focused Comparative Review of Innovative Therapeutics Across Autoimmune and Chronic Inflammatory Diseases. Harisa Hibić Kaknjašević, et al. Life (Basel). 2026 May;16(5). PMC13209018, F2
Pathway figure: The JAK-STAT signalling pathway and the site of action of JAK inhibitors
